AP1G1: pathway-derived functional interactions
Reactome functional interaction network. Organism: Homo sapiens.

AP1G1 is acted on by [catalysis, same complex, shared input] DNM2.
AP1G1 is functionally linked, without direction, to [same complex, shared input] ARF1, ARRB1, B2M, CD74, CLTA, CLTC, HLA-A, HLA-DPA1, HLA-DPB1, HLA-DQA1, HLA-DQA2, HLA-DQB1, HLA-DQB2, HLA-DRA, HLA-DRB1, HLA-DRB3, HLA-DRB4, HLA-DRB5, PACS1, SH3GL2.
AP1G1 is functionally linked, without direction, to [same complex] AP1B1, AP1M1, AP1M2, AP1S1, AP1S2, AP1S3, CLVS1, CLVS2.
AP1G1 is functionally linked, without direction, to [shared input] DNAJC6, HSPA8.